Reaction: (E)-4-coumaroyl-CoA + p-Coumaroyl-diketide-CoA + H2O = bisdemethoxycurcumin + CO2 + 4 H(+) + 2 CoA
Mass and charge balanced.
Compounds:
- (E)-4-coumaroyl-CoA (MNXM1363816; chebi:85008), C30H38N7O18P3S, charge -4, SMILES CC(C)(COP(=O)([O-])OP(=O)([O-])OC[C@H]1O[C@@H](N2C=NC3=C2N=CN=C3N)[C@H](O)[C@@H]1OP(=O)([O-])[O-])[C@@H](O)C(=O)NCCC(=O)NCCSC(=O)/C=C/C1=CC=C(O)C=C1
- p-Coumaroyl-diketide-CoA (MNXM1371626; keggC:C17740), C32H44N7O19P3S, charge 0, SMILES CC(C)(COP(=O)(O)OP(=O)(O)OC[C@H]1O[C@@H](N2C=NC3=C2N=CN=C3N)[C@H](O)[C@@H]1OP(=O)(O)O)[C@@H](O)C(=O)NCCC(=O)NCCSC(=O)CC(=O)/C=C/C1=CC=C(O)C=C1
- H2O (WATER; mnx:WATER), H2O, charge 0, SMILES [H]O[H]
- bisdemethoxycurcumin (MNXM1371965; chebi:71045), C19H16O4, charge 0, SMILES O=C(/C=C/C1=CC=C(O)C=C1)CC(=O)/C=C/C1=CC=C(O)C=C1
- CO2 (MNXM13; chebi:16526), CO2, charge 0, SMILES O=C=O
- H(+) (MNXM1; mnx:PROTON), H, charge 1, SMILES [H+]
- CoA (MNXM727276; chebi:57287), C21H32N7O16P3S, charge -4, SMILES CC(C)(COP(=O)([O-])OP(=O)([O-])OC[C@H]1O[C@@H](N2C=NC3=C2N=CN=C3N)[C@H](O)[C@@H]1OP(=O)([O-])[O-])[C@@H](O)C(=O)NCCC(=O)NCCS

The same reaction in each source database:
- ModelSEED: H2O + 4-Coumaroyl-CoA + p-Coumaroyl-diketide-CoA = 2 CoA + CO2 + Bisdemethoxycurcumin

Names: p-coumaroyl-CoA:p-coumaroyl-diketide-CoA C-coumaroyltransferase (thioester-hydrolysing and decarboxylating); R08807; bisdemethoxycurcumin synthase; p-coumaroyl-CoA:p-coumaroyl-diketide-CoA C-coumaroyltransferase(thioester-hydrolysing and decarboxylating); demethoxycurcumin synthase
EC numbers: 2.3.1.-; 2.3.1.219 (demethoxycurcumin synthase)
Source identifiers: ModelSEED rxn14051
MetaNetX MNXR196199
